Organism: Homo sapiens

Steps (the source gives no order; links and order are inferred where one step's product is used by another):

Step 1: Complex assembly
Equation: CD147 (BSG) + Syndecan-1 (SDC1) => Syndecan-1/CD147
Catalyst: Cyclophilin B (PPIB)
Positive regulators: the process T-Lymphocyte
Where:
  Syndecan-1/CD147 = complex of Syndecan-1 (SDC1), CD147 (BSG)
References, PMID: 17267519
Next: step 2

Step 2
Equation: Erk1-2 => Erk1-2-active (MAPK3) {active}
Catalyst: Syndecan-1/CD147
Where:
  Erk1-2 = any of Erk1 (MAPK3), Erk2 (MAPK1)
  Erk1-2-active (MAPK3) {active} = any of Erk1 (MAPK3) {active, O-phospho-L-threonine at 201, O4'-phospho-L-tyrosine at 203}, Erk2 (MAPK1) {active, O-phospho-L-threonine at 182, O4'-phospho-L-tyrosine at 184}
References, PMID: 17267519
Next: Tumor Cell Invasion, regulation of cell adhesion

Step 3: Complex assembly
Equation: Syndecan-1 (SDC1) + Syntenin (SDCBP) => Syndecan-1/Syntenin
Where:
  Syndecan-1/Syntenin = complex of Syntenin (SDCBP) {O4'-phospho-L-tyrosine at 191, O4'-phospho-L-tyrosine at 200}, Syndecan-1 (SDC1)
References, PMID: 11179419
Next: step 4

Step 4
Equation: Syndecan-1/Syntenin + PI-4-5-P2 [plasma membrane] => Syndecan-1/Syntenin/PIP2 [plasma membrane]
Where:
  Syndecan-1/Syntenin/PIP2 = complex of Syntenin (SDCBP) {O4'-phospho-L-tyrosine at 191, O4'-phospho-L-tyrosine at 200}, PI-4-5-P2, Syndecan-1 (SDC1)
References, PMID: 16139226
Next: positive regulation of cell-cell adhesion

Step 5: Complex assembly
Equation: Laminin alpha5 (LAMA5) + Syndecan-1 (SDC1) => Syndecan-1/Laminin alpha5
Where:
  Syndecan-1/Laminin alpha5 = complex of Syndecan-1 (SDC1), Laminin alpha5 (LAMA5)
References, PMID: 17579341
Next: keratinocyte migration

Step 6: Complex assembly
Equation: Collagen + Syndecan-1 (SDC1) => Syndecan-1/Collagen
Where:
  Collagen = any of Type XV Collagen, Type VII Collagen, Type XVI Collagen, Type III Collagen, Type II Collagen, Type XIV Collagen, Type XII Collagen, Type VI Collagen, Type V Collagen, Type VIII Collagen, Type X Collagen, Type IX Collagen, Type IV Collagen, Type XIII Collagen, Type XI Collagen, Type XVII Collagen, Type I Collagen
  Type VII Collagen = complex of 3 COL7A1
  Type III Collagen = complex of 3 COL3A1
  Type II Collagen = complex of 3 COL2A1
  Type VI Collagen = complex of COL6A2, COL6A1, COL6A3-5-6
  COL6A3-5-6 = any of COL6A5, COL6A6, COL6A3
  Type V Collagen = complex of 2 COL5A1, COL5A2
  Type IV Collagen = complex of 3 Collagen IV Family
  Collagen IV Family = any of COL4A4, COL4A3, COL4A6, COL4A2, COL4A1, COL4A5
  Type XI Collagen = complex of COL11A2, COL2A1, COL11A1
  Type I Collagen = complex of COL1A2, 2 COL1A1
  Syndecan-1/Collagen = complex of Collagen, Syndecan-1 (SDC1)
References, PMID: 7949658
Next: homophilic cell adhesion

Step 7: Complex assembly
Equation: HGF/MET + Syndecan-1 (SDC1) => Syndecan-1/HGF/MET
Where:
  HGF/MET = complex of MET {active, O-phospho-L-serine at 956, O4'-phospho-L-tyrosine at 1093, O4'-phospho-L-tyrosine at 1230, O4'-phospho-L-tyrosine at 1234, O4'-phospho-L-tyrosine at 1235, O4'-phospho-L-tyrosine at 1313, O4'-phospho-L-tyrosine at 1349, O4'-phospho-L-tyrosine at 1356, O4'-phospho-L-tyrosine at 1365}, HGF
  Syndecan-1/HGF/MET = complex of Syndecan-1 (SDC1), MET {active, O-phospho-L-serine at 956, O4'-phospho-L-tyrosine at 1093, O4'-phospho-L-tyrosine at 1230, O4'-phospho-L-tyrosine at 1234, O4'-phospho-L-tyrosine at 1235, O4'-phospho-L-tyrosine at 1313, O4'-phospho-L-tyrosine at 1349, O4'-phospho-L-tyrosine at 1356, O4'-phospho-L-tyrosine at 1365}, HGF
References, PMID: 11830493
Next: step 8

Step 8: Complex assembly
Inputs: Syndecan-1/HGF/MET

Step 9
Equation: Syndecan-1 (SDC1) => Syndecan-1 (Soluble) (SDC1)
Catalyst: HPSE {active}
References, PMID: 14630925

Step 10
Equation: Syndecan-1 (SDC1) => Syndecan-1 (Soluble) (SDC1)
Catalyst: MMP9 {active}
References, PMID: 16513763

Step 11
Equation: Syndecan-1 (SDC1) => Syndecan-1 (SDC1) {O-phospho-L-serine at 286}
Catalyst: TGFB1/TGF beta receptor Type II {active} | PKA (PRKACA) {active}
Where:
  TGFB1/TGF beta receptor Type II {active} = complex of TGFB1, TGF bet receptor Type II (TGFB1)
References, PMID: 16807246

Step 12: Complex assembly
Equation: RANTES (CCL5) + Syndecan-1 (SDC1) => Syndecan-1/RANTES
Where:
  Syndecan-1/RANTES = complex of Syndecan-1 (SDC1), RANTES (CCL5)
References, PMID: 14637022

Step 13: Complex assembly
Equation: FGFR/FGF + Syndecan-1 (SDC1) => FGFR/FGF2/Syndecan-1
Where:
  FGFR/FGF = complex of FGFR (FGFR3), FGF (FGFR2)
  FGFR/FGF2/Syndecan-1 = complex of 2 FGFR (FGFR3), Syndecan-1 (SDC1), 2 FGF (FGFR2)
References, PMID: 1517210, 8226969

Step 14: Complex assembly
Equation: CASK + Syndecan-1 (SDC1) => Syndecan-1/CASK
Where:
  Syndecan-1/CASK = complex of Syndecan-1 (SDC1), CASK {O4'-phospho-L-tyrosine at 191, O4'-phospho-L-tyrosine at 200}
References, PMID: 9660868

Step 15
Equation: Syndecan-1 (SDC1) => Syndecan-1 (Soluble) (SDC1)
Catalyst: MMP1 {active}
References, PMID: 12904296

Step 16
Equation: Syndecan-1 (SDC1) => Syndecan-1 (Soluble) (SDC1)
Catalyst: MMP7 {active}
References, PMID: 12464176

Participating genes (42): BSG, CASK, CCL5, COL11A1, COL11A2, COL1A1, COL1A2, COL2A1, COL3A1, COL4A1, COL4A2, COL4A3, COL4A4, COL4A5, COL4A6, COL5A1, COL5A2, COL6A1, COL6A2, COL6A3, COL6A5, COL6A6, COL7A1, FGF19, FGF23, FGFR2, FGFR3, FGFR4, HGF, HPSE, LAMA5, MAPK1, MAPK3, MET, MMP1, MMP7, MMP9, PPIB, PRKACA, SDC1, SDCBP, TGFB1

These steps make up the pathway: Syndecan-1-mediated signaling events
NCI-Nature Pathway Interaction Database syndecan_1_pathway

Outcomes:
- positive regulation of cell migration: positive regulators: Syndecan-1 (Soluble) (SDC1)
- homophilic cell adhesion: positive regulators: Syndecan-1/Collagen
- regulation of cell adhesion: positive regulators: Erk1-2-active (MAPK3) {active}
- positive regulation of cell-cell adhesion: positive regulators: Syndecan-1/Syntenin/PIP2
- keratinocyte migration: positive regulators: Syndecan-1/Laminin alpha5
- Tumor Cell Invasion: positive regulators: Syndecan-1 (Soluble) (SDC1)